Organism: Homo sapiens
Source: HGNC, mainclass

Members (2):
- CYP8B1, PTGIS

Category: Cytochrome P450 family 8